MARCHIVE_1W_PNP-P-PNP+P_UP
Arabidopsis thaliana, PlantGSEA

Up-regulated by pnp1-1 -P vs pnp1-1 +P in one week (Table S4 PubmedID:19710229)

Collection: Literature

Genes (172):
AGL19, AIG2L, AIR12, AIR3, ALA2, AOX1D, APC2, ARFB1B, ARSK1, AT1G02360, AT1G08310, AT1G11330, AT1G13750, AT1G19200, AT1G22170, AT1G22410, AT1G23140, AT1G26380, AT1G26390, AT1G26410, AT1G65500, AT1G65690, AT1G66480, AT1G67600, AT1G68620,
AT1G68650, AT1G70900, AT1G72890, AT1G74010, AT2G17280, AT2G17500, AT2G19880, AT2G36970, AT2G37890, AT2G40710, AT2G42690, AT2G43535, AT2G45220, AT3G03790, AT3G04210, AT3G09010, AT3G13950, AT3G22600, AT3G43110, AT3G44510, AT3G49160, AT3G57630, AT3G59300, AT4G00500, AT4G02940,
AT4G17790, AT4G18250, AT4G23000, AT4G28260, AT4G31240, AT4G37290, AT5G03610, AT5G09570, AT5G10740, AT5G17340, AT5G19430, AT5G20790, AT5G38900, AT5G48370, AT5G53420, AT5G57610, AT5G61510, AT5G63130, AT5G63680, AT5G67340, BGLU11, CAT3, CBL1, CEP1, CHI,
ChiC, CIPK12, CLE12, CNGC11, CRF8, CYP71A12, CYP82C2, DFL1, DOX1, DXPS1, EDA9, ESL1, EXT3, FER1, FER2, FER3, FER4, FHL, FMN/FHY, GDPD5, GLP9, GSTF5, GSTL1, GSTU10, GSTU11,
GSTU25, GSTU3, GSTU8, GulLO2, HAE, HCHIB, HHP5, IDA, LCAT3, MAN1, MAP18, MGD2, MGDC, NAC032, NF-YA6, NF-YA7, NPC5, NUDX13, OCT4, PAH1, PAP12, PAP14, PAP17, PAP22, PBS3,
PDE337, PELPK1, PEPC1, PFA-DSP1, PFA-DSP4, PGDH, PGIP1, PHF1, PHO1;H1, PHT1;2, PHT1;4, PHT1;5, PHT3;2, PLDP2, PPa4, PPa5, PPC1, PPCK1, PR1, PRX52, PS2, RABA1e, RLK1, RWP1, S6K2,
SAL2, SAT32, SBT3.5, SK11, SPX1, SPX2, SPX3, SQD1, SQD2, SRG3, SS2, STP7, TRX5, UGP3, UGT84A2, WAK1, WIH1, WRKY38, WRKY54, XPL1, XTH10, YLS9
